PSMC6: pathway-derived functional interactions
Reactome functional interaction network. Organism: Homo sapiens.

- PSMC6 acts on [catalysis] AMER1, ANAPC1, ANAPC10, ANAPC11, ANAPC15, ANAPC16, ANAPC2, ANAPC4, ANAPC5, ANAPC7, APC, APOBEC3G, AURKA, AURKB, AXIN1, AXIN2, BIRC2, BIRC3, BTRC, BUB1B, BUB3, CCDC22, CCND1, CCNE1, CCNE2, CD4, CD40, CD40LG, CDC16, CDC20, CDC23, CDC25A, CDC26, CDC27, CDC6, CDK1, CDK2, CDKN1A, CDKN1B, CFTR, CKS1B, COMMD1, COP1, CRY1, CRY2, CSNK1A1, CTNNB1, CUL1, CUL2, CUL3, CUL5, DVL1, DVL2, DVL3, EGLN1, EGLN3, ELOB, ELOC, EPAS1, FBXL7, FBXO5, FZR1, GLI1, GLI2, GLI3, GMNN, GSK3B, GTSE1, HECW1, HIF1A, HIF3A, HIVEP3, HNRNPD, ITCH, KLHL12, LIMD1, LTA, LTB, LTBR, MAD2L1, MAP3K14, MAPK6, NF1, NFE2L2, NFKB1, NFKB2, NFKBIA, NFKBIB, NFKBIE, NOTCH4, NUMB, OAZ1, OAZ2, OAZ3, ODC1, ORC1, PAK2, PER1, PER2, PLK1, PRICKLE1, PTEN, PTTG1, RB1, RBX1, REL, RELA, RELB, RNF146, ROBO3, RPS27A, RUNX2, RUNX3, SHH, SKP1, SKP2, SMURF2, SPOP, SPRED1, SUFU, TNF, TNFRSF11A, TNFRSF12A, TNFRSF13C, TNFRSF1B, TNFSF11, TNFSF12, TNFSF13B, TNFSF14, TNKS, TNKS2, TP53, TP73, TRAF2, TRAF3, UBA52, UBB, UBC, UBE2C, UBE2D1, UBE2E1, UBE2S, UBXN7, VHL, WWP1, ZSWIM8.
- PSMC6 is functionally linked, without direction, to [same complex, shared input] ADRM1, NEDD8, NUB1, PAAF1, PSMA1, PSMA2, PSMA3, PSMA4, PSMA5, PSMA6, PSMA7, PSMA8, PSMB1, PSMB2, PSMB3, PSMB4, PSMB5, PSMB6, PSMB7, PSMC1, PSMC2, PSMC3, PSMC4, PSMC5, PSMD1, PSMD10, PSMD11, PSMD12, PSMD13, PSMD14, PSMD2, PSMD3, PSMD4, PSMD5, PSMD6, PSMD7, PSMD8, PSMD9, PSME4, RIPPLY2, SEM1, TBX6, UBD, UCHL5, USP14.